uncharacterized protein
KEGG ortholog K01163

## Functional classification
KEGG Orthology (KO) > Not Included in Pathway or Brite > Poorly characterized > Function unknown

## Cross-references
COG: COG4866
